# PTOV1 (PTOV1 extended AT-hook containing adaptor protein)

Organism: Homo sapiens
Source: CollecTRI2
Regulator class: candidate transcription cofactor
Content: signed links from curated resources and from text mining of abstracts (ExTRI2); counts in brackets are statements of an increase or a decrease

Activated targets (12):
- ABCB1 (ATP binding cassette subfamily B member 1): ExTRI2; PMID 28938627
- ALDH1A1 (aldehyde dehydrogenase 1 family member A1): ExTRI2 (4 up, 0 down); PMID 30922918, 28938627
- BCL2 (BCL2 apoptosis regulator): ExTRI2; PMID 31083670
- BCL2L1 (BCL2 like 1): ExTRI2; PMID 31083670
- CCNG2 (cyclin G2): ExTRI2 (4 up, 0 down); PMID 30922918, 28938627
- CTNNB1 (catenin beta 1): ExTRI2; PMID 27060981
- JUN (Jun proto-oncogene, AP-1 transcription factor subunit): ExTRI2 (3 up, 0 down); PMID 34654719, 23455324
- LIN28A (lin-28 RNA binding posttranscriptional regulator A): ExTRI2; PMID 28938627
- MAP1LC3A (microtubule associated protein 1 light chain 3 alpha): ExTRI2; PMID 31083670
- MYC (MYC proto-oncogene, bHLH transcription factor): ExTRI2; PMID 28938627
- NANOG (Nanog homeobox): ExTRI2; PMID 28938627
- TUBB2B (tubulin beta 2B class IIb): ExTRI2; PMID 28938627

Repressed targets (4):
- DKK1 (dickkopf Wnt signaling pathway inhibitor 1): ExTRI2; PMID 27060981
- RARA (retinoic acid receptor alpha): ExTRI2; PMID 21110951
- HES1 (hes family bHLH transcription factor 1): ExTRI2; PMID 24684754
- HEY1 (hes related family bHLH transcription factor with YRPW motif 1): ExTRI2; PMID 24684754
